Reaction: Ferricenium hexafluorophosphate + [4-(Dimethylamino)phenyl]propionyl-CoA <-> 4-(Dimethylamino)cinnamoyl-CoA + Ferrocene + Hexafluorophosphate (SABIO-RK)

Homo sapiens: medium-chain-acyl-CoA dehydrogenase (EC 1.3.8.7), ACADM (P11310). Source: Recombinant Human Liver Medium-Chain Acyl-CoA Dehydrogenase: Purification, Charaterization, and Mechanism of Interactions with Functionally Diverse C8-CoA Molecules (PMID 7578106).
  - [4-(Dimethylamino)phenyl]propionyl-CoA + Ferricenium hexafluorophosphate => Hexafluorophosphate + Ferrocene + 4-(Dimethylamino)cinnamoyl-CoA; tissue liver; recombinant; pH 7.6, 25 °C; Km([4-(Dimethylamino)phenyl]propionyl-CoA) 4.26e-05 ± 2.5e-06 M, concentration(Ferricenium hexafluorophosphate) 0.00025 to 0.00035 M, kcat 4.6 ± 0.07 s^-1
Sus scrofa: medium-chain-acyl-CoA dehydrogenase (EC 1.3.8.7), ACADM (P41367). Source: Recombinant Human Liver Medium-Chain Acyl-CoA Dehydrogenase: Purification, Charaterization, and Mechanism of Interactions with Functionally Diverse C8-CoA Molecules (PMID 7578106).
  - [4-(Dimethylamino)phenyl]propionyl-CoA + Ferricenium hexafluorophosphate => 4-(Dimethylamino)cinnamoyl-CoA + Hexafluorophosphate + Ferrocene; tissue kidney; pH 7.6, 25 °C; Km([4-(Dimethylamino)phenyl]propionyl-CoA) 6.1e-05 ± 4.7e-06 M, kcat 0.61 ± 0.01 s^-1